5-Hydroxy-2-acetamidofluorene
KEGG compound C14678
Also called: N-(5-Hydroxy-2-fluorenyl)acetamide

## Properties
- Formula: C15H13NO2
- Exact mass: 239.0946
- Mol weight: 239.2692

## Cross-references
- CAS: 1147-55-3
- PubChem: 17395677
- ChEBI: 34455
- NIKKAJI: J864H
